Ortholog: spermidine dicoumaroyl transferase
KEGG ortholog K20240
Symbol: SCT
EC: 2.3.1.249

[Functional classification]
* KEGG Orthology (KO) > Not Included in Pathway or Brite > Unclassified: metabolism > Enzymes with EC numbers
* Enzymes > 2. Transferases > 2.3  Acyltransferases > 2.3.1  Transferring groups other than aminoacyl groups > 2.3.1.249  spermidine dicoumaroyl transferase

[Genes in model organisms]
* Arabidopsis thaliana (thale cress): AT2G25150, AT3G47170, AT5G07080

[References]
* Luo J et al. A novel polyamine acyltransferase responsible for the accumulation of spermidine conjugates in Arabidopsis seed. Plant Cell 21:318-33 (2009) PMID:19168716
